lovastatin biosynthesis

8 reactions in ModelSEED biochemistry, ordered through shared intermediates.

1. acyl-CoA:malonyl-CoA C-acyltransferase (decarboxylating, oxoacyl- and enoyl-reducing, thioester-hydrolysing) (rxn07217): 11 NADPH + S-Adenosyl-L-methionine + Acetyl-CoA + 18 H+ + 8 Malonyl-CoA => 6 H2O + 11 NADP + 9 CoA + 8 CO2 + S-Adenosyl-homocysteine + Dihydromonacolin L. EC 2.3.1.161
2. unnamed reaction (rxn44577): 2 NADPH + S-Adenosyl-L-methionine + 3 H+ + 2 Malonyl-CoA + ACP <=> H2O + 2 NADP + 2 CoA + 2 CO2 + S-Adenosyl-homocysteine + 2-methylbutanoyl-LovF. EC 2.3.1.244
3. unnamed reaction (rxn44334): monacolin J acid + 2-methylbutanoyl-LovF <=> ACP + lovastatin acid. EC 2.3.1.238
4. unnamed reaction (rxn48525): 11 NADPH + S-Adenosyl-L-methionine + 19 H+ + 9 Malonyl-CoA + ACP <=> 6 H2O + 11 NADP + 9 CoA + 9 CO2 + S-Adenosyl-homocysteine + CPD-16923. EC 2.3.1.161
5. unnamed reaction (rxn42599): H2O + CPD-16923 <=> H+ + ACP + dihydromonacolin L acid. EC 3.1.2.31
6. unnamed reaction (rxn47142): O2 + Reduced flavin + dihydromonacolin L acid <=> H2O + H+ + Flavin + 3alpha-hydroxy-3,5-dihydromonacolin L acid
7. unnamed reaction (rxn40814): 3alpha-hydroxy-3,5-dihydromonacolin L acid => H2O + monacolin L acid
8. unnamed reaction (rxn48310): O2 + Reduced flavin + monacolin L acid <=> H2O + H+ + Flavin + monacolin J acid. EC 1.14.14.125

Classes: Metabolic Regulator Biosynthesis